PCSK1N
Organism: Homo sapiens
Protein name: ProSAAS

Receptors in cell-cell communication lists:
- GPR171 (G protein-coupled receptor 171): listed by CellTalkDB, ConnectomeDB2025, HPMR (via LIANA), LIANA consensus; inferred from the human pair; PMID 31308196, 24043826
- GPR83 (G protein-coupled receptor 83): listed by ConnectomeDB2025; inferred from the human pair; PMID 35605991